Pathway figure: The intrinsic apoptotic pathway is triggered by various stimuli inducing mitochondrial membrane permeabilization
Paper: Crosstalk between Autophagy and Apoptosis: Potential and Emerging Therapeutic Targets for Cardiac Diseases. Meng Li, et al. Int J Mol Sci. 2016 Mar;17(3):332. PMC4813194, F2
Text mining of the figure suggests these Homo sapiens genes: TNF, BAX, TRADD, FADD
Text mining of the figure suggests these Mus musculus genes: Tnf, Bax, Tradd, Fadd

Caption: The intrinsic apoptotic pathway is triggered by various stimuli inducing mitochondrial membrane permeabilization. In response to apoptotic stimuli, these proteins undergo conformational changes, which lead to their oligomerization on the outer mitochondrial membrane. Anti-apoptotic Bcl-2 proteins block this process by interacting with Bax and Bak, which inhibits mitochondria permeabilization and subsequent cell death. After mitochondrial permeabilization, cytochrome c released into the cytosol binds to Apaf-1. It induces the conformational change and oligomerization of Apaf-1. This promotes apoptosome formation. The apoptosome is composed of Apaf-1, caspase-9 and cytochrome c. The apoptosome can recruit, dimerize and induce caspase-9. Successively, it leads to cleaving and inducing of caspase-3 and caspase-7. The last step of apoptosis is DNA degradation. The extrinsic apoptosis signal is triggered by activation of death receptors. The cognate extracellular death ligands refer to soluble molecules of the TNF family. They are released as homotrimers and bind to the TNF-R family. Ligand-binding makes the cell membrane receptors trimerize and activate. TNF-Rs have a death domain (DD) that can recruit other DD-containing proteins. These proteins include Fas-associated protein with death domain (FADD) and TNF-R type 1-associated death domain protein (TRADD). These proteins bind to caspase-8 and caspase-10, and then activate DISC. DISC primarily activates caspase-8 and promotes the cell death outcome. After the activation of caspase-8 and -10, caspase-3 and -7 are cleaved, which causes cell degradation.
